Regulon: AgaR2 regulon
Species: Lactobacillus johnsonii NCC 533
Database: RegPrecise 3
Biological process: N-acetylgalactosamine utilization
Effector: N-acetylgalactosamine
Regulator family: GntR/Others
Regulator locus tag: LJ0116
Regulog: AgaR2 - Lactobacillaceae
Regulator type: Transcription factor
Size: 7 genes in 2 operons
Method: comparative genomics reconstruction; positions are relative to the first gene's start codon

Regulated operons:
Operon gadV-gadW-gadE-gadF
  Site: AAGTGGTTGCAACCAGTT at -97 (score 5.8)
  gadV (LJ0119): Predicted galactosamine disaccharide-specific PTS, EIIB component (EC 2.7.1.69)
  gadW (LJ0120): Predicted galactosamine disaccharide-specific PTS, EIIC component (EC 2.7.1.69)
  gadE (LJ0121): Predicted galactosamine disaccharide-specific PTS, EIID component (EC 2.7.1.69)
  gadF (LJ0122): Predicted galactosamine disaccharide-specific PTS, EIIA component (EC 2.7.1.69)
Operon agaR2-agaS-agaA
  Site: AGGTGGTACTAACCAGTT at -40 (score 5.8)
  agaR2 (LJ0116): N-acetylgalactosamine utilization transcriptional regulator AgaR2, GntR family
  agaS (LJ0117): Galactosamine-6-phosphate isomerase (EC 5.3.1.-)
  agaA (LJ0118): N-acetylgalactosamine-6-phosphate deacetylase (EC 3.5.1.25)
